Regulog: NikR - Shewanellaceae
Species: Shewanellaceae
Database: RegPrecise 3
Biological process: Nickel homeostasis
Effector: Nickel ion, (Ni2+)
Regulator family: NikR
Regulator type: Transcription factor
Regulation mode: repressor
Genomes: Shewanella pealeana ATCC 700345 (7 genes); Shewanella sediminis HAW-EB3 (6 genes); Shewanella halifaxensis HAW-EB4 (7 genes)
Most common sites: GTAATACTTTTTTAAAATTCGTCATAC, GTAATACTATTTTTAGAATCGTCACAC, GTGTGACGATTCTAAAAATAGTATTAC, GTATTACGAATCTAAAAGTAGTATTAC, GTAATACTACTTTTAGATTCGTAATAC, GTGTGACGATTCGAAAAATAGTATTAC

Regulated gene orthologs, most conserved first:
- nikR (Nickel responsive regulator NikR, CopG family): 3 of 3 genomes (Spea_3645, Ssed_1674, Shal_3729)
- nikA (Nickel ABC transporter, periplasmic nickel-binding protein nikA2 (TC 3.A.1.5.3)): 3 of 3 genomes (Spea_3644, Ssed_1675, Shal_3728)
- nikB (Nickel transport system permease protein nikB2 (TC 3.A.1.5.3)): 3 of 3 genomes (Spea_3643, Ssed_1676, Shal_3727)
- nikC (Nickel transport system permease protein nikC2 (TC 3.A.1.5.3)): 3 of 3 genomes (Spea_3642, Ssed_1677, Shal_3726)
- nikD (Nickel transport system ATP-binding protein nikD2 (TC 3.A.1.5.2)): 3 of 3 genomes (Spea_3641, Ssed_1678, Shal_3725)
- nikE (Nickel transport system ATP-binding protein nikE2 (TC 3.A.1.5.2)): 3 of 3 genomes (Spea_3640, Ssed_1679, Shal_3724)
- omp_Ni (Predicted outer membrane nickel transporter, TonB-dependent family): 2 of 3 genomes (Spea_1138, Shal_1183)
